Activated, membrane depolarization leads to Increased, hippocampal hyperdepolarization
Key event relationship 1458, AOP-Wiki
Upstream event: Activated, membrane depolarization
Downstream event: Increased, hippocampal hyperdepolarization

Part of:
- Molecular events lead to epilepsy (AOP 215)
- presynaptic neuron 1 activation to epilepsy (AOP 230)
- presynaptic neuron 2 repression to epilepsy (AOP 231)